P3H3: pathway-derived functional interactions
Reactome functional interaction network. Organism: Homo sapiens.

P3H3 is acted on by [expression control] CTCF.